Automatic matches of the figure's words to Homo sapiens gene names (unchecked): MYC, CDK4, MDM2, E2F1, CDK2, CDK6
Automatic matches of the figure's words to Mus musculus gene names (unchecked): Myc, Cdk4, Smad2, Smad3, Smad4, Mdm2, ras, E2f1, Cdk2, Cdk6

Caption: Schematic depiction of c-Myc functional interactions with other pathways (for full discussion, see section Induction–Reversion Tumorigenesis in Animal Models by Oncogene-Driven Cancer Network Formation). Blue arrows and sticks indicate (tumor) growth suppressive, functional interactions, and red tumorigenic interactions. Identifying Myc and other oncogene networks, especially in the context of others such as the p53 or Ras, in tumor samples using multidimentional analysis promises to illuminate how oncogenes and tumor suppressor proteins are functionally networked in tumor cells and, in turn, how these networks determine cell growth autonomy. Key steps include determining which oncogenes or associated proteins in complexes and networks are important hubs or clusters and if so whether perturbing them is pharmaceutically feasible. Note: A pathway is different from a network in that it refers to an experimentally determined series of events that lead to a functional outcome as measured by commonly accepted methods. In contrast, a network is a grid of interactions between components of a system under study and can represent (a) direct structural interactions between proteins in a complex or a cluster, (b) functional gene–gene or genetic protein–protein interactions (obtained from DNA or protein microarray experiments). Genetic protein–protein interactions do not imply direct physical interactions between network-associated proteins.
Paper: Complexity in cancer biology: is systems biology the answer?. Evangelia Koutsogiannouli, et al. Cancer Med. 2013 Apr;2(2):164-177. PMC3639655, F4
Pathway figure: Schematic depiction of c-Myc functional interactions with other pathways (for full discussion, see section Induction–Reversion Tumorigenesis in Animal Models by Oncogene-Driven Cancer Network Formation)
